Candidate Homo sapiens genes, from OCR of the figure and alias matching: IL37, IL23A, IL23R, IL17F, IL17A, IL22

Caption: Mechanistic comparison of IL‐23 pathway inhibition by oral Icotrokinra and injectable monoclonal antibodies
Paper: Efficacy and Safety of Oral Icotrokinra in Moderate‐to‐Severe Plaque Psoriasis: A Systematic Review, Meta‐Analysis, and Trial Sequential Analysis. Alhasan Altayf, et al. Int J Dermatol. 2026 Mar 17;65(6). PMC13161523, F1
Pathway figure: Efficacy and Safety of Oral Icotrokinra in Moderate‐to‐Severe Plaque Psoriasis: A Systematic Review, Meta‐Analysis, and Trial Sequential Analysis
